Metabotropic glutamate receptor
Organism: Homo sapiens
Source: HPMR, subsubclass

Members (13):
- GPRC5A, GPRC5B, GPRC5C, GPRC5D, GPRC6A, GRM1, GRM2, GRM3, GRM4, GRM5, GRM6, GRM7, GRM8